# Ppp3cb (protein phosphatase 3, catalytic subunit, beta isoform)

Organism: Mus musculus
Source: PhosphoSitePlus regulatory sites

Modified sites with a known effect (1):
- K327 ubiquitylation: YLDVYNNkAAVLKYE | process: cell cycle regulation; cell growth, inhibited; transcription, inhibited | note: USP16 regulates T cell proliferation and cell-cycle entry; Ubiquitination of PPP3CB  impairs NFAT recruitment and transcription of NFAT-targeted genes | PMID 31135381

Protein type: EC 3.1.3.16; PHOSPHATASE; Protein phosphatase, Ser/Thr (non-receptor)
UniProt: P48453
